N-Hydroxy-L-isoleucine
KEGG compound C20310

[Properties]
* Formula: C6H13NO3
* Exact mass: 147.0895
* Mol weight: 147.1723

[Reactions]
* L-Isoleucine + Oxygen + [Reduced NADPH---hemoprotein reductase] <=> N-Hydroxy-L-isoleucine + [Oxidized NADPH---hemoprotein reductase] + H2O (R10027, EC 1.14.14.38, 1.14.14.39)
* N-Hydroxy-L-isoleucine + Oxygen + [Reduced NADPH---hemoprotein reductase] <=> N,N-Dihydroxy-L-isoleucine + [Oxidized NADPH---hemoprotein reductase] + H2O (R10028, EC 1.14.14.38, 1.14.14.39)

[Pathways]
* Cyanoamino acid metabolism (map00460)
* Biosynthesis of secondary metabolites (map01110)

[Cross-references]
* PubChem: 163312048
